Curated chemical-gene interactions, Comparative Toxicogenomics Database
Organism: Cavia porcellus

The compound binds to protein:
- HTR1B (PMID 11888550)

Effects on cell and tissue processes:
- the compound inhibits the reaction [Serotonin results in increased negative regulation of colon smooth muscle contraction], in Colon (PMID 7556392)

Compound: Ritanserin (MeSH D016713)
